Regulon: Cg0979 regulon
Species: Corynebacterium aurimucosum ATCC 700975
Database: RegPrecise 3
Biological process: Lipoprotein export
Regulator family: PadR
Regulator locus tag: cauri_0806
Regulog: Cg0979 - Corynebacteriaceae
Regulator type: Transcription factor
Regulation mode: repressor
Size: 3 genes in 1 operons
Method: comparative genomics reconstruction; positions are relative to the first gene's start codon

Regulated operons:
Operon cg0979-cg0978-cg0977
  Site: GTTACCCGGTAAC at -68 (score 5.5)
  cg0979 (cauri_0806): Predicted lipoprotein export transcriptional regulator, ParR family
  cg0978 (cauri_0805): Predicted lipoprotein release ABC transporter, ATP-binding protein
  cg0977 (cauri_0804): Predicted lipoprotein release ABC transporter, permease protein
